# ITGA3
Type: protein
Organism: Homo sapiens
Identifier: P26006
Protein name: Integrin alpha-3

Curated causal relations that act on it:
1. IL1B (Interleukin-1 beta) represses the expression of ITGA3 by transcriptional regulation (indirect).
  Evidence (PMID 1744142; Homo sapiens, MG-63 cell): TGF-beta 1 decreases the biosynthesis of alpha 3 subunit but increases the production of alpha 2 subunit. IL-1 beta potentiates the effects of TGF-beta 1. Furthermore, in the presence of TGF-beta 1 the increase in the expression of alpha 1 subunit by IL-1 beta is even larger. Thus, IL-1 beta and TGF-beta 1, which usually have antagonistic functions in connective tissue, can regulate integrin expression in a synergistic way.
2. TGFB1 (Transforming growth factor beta-1 proprotein) represses the expression of ITGA3 by transcriptional regulation (indirect).
  Evidence (PMID 1744142; Homo sapiens, MG-63 cell): TGF-beta 1 decreases the biosynthesis of alpha 3 subunit but increases the production of alpha 2 subunit. IL-1 beta potentiates the effects of TGF-beta 1. Furthermore, in the presence of TGF-beta 1 the increase in the expression of alpha 1 subunit by IL-1 beta is even larger. Thus, IL-1 beta and TGF-beta 1, which usually have antagonistic functions in connective tissue, can regulate integrin expression in a synergistic way.